Receptor: Dchs1
Organism: Mus musculus
Protein name: Protocadherin-16

Ligands in cell-cell communication lists:
Fat4 (Protocadherin Fat 4): listed by Baccin 2020, Cain 2020, CellTalkDB, ConnectomeDB2025, LIANA mouse consensus, NicheNet v1, OmniPath ligrecextra, Skelly 2018; predicted; membrane ligand; curators' verdict: not expressed; PMID 27381226, 26116661, 21303848, 24056717, 28826487, 36797229